A KEGG ortholog group

## Diseases
  Infantile hypotonia with psychomotor retardation and characteristic facies (H01922)

## Functional classification
  KEGG Orthology (KO) > Brite Hierarchies > Protein families: genetic information processing > Messenger RNA biogenesis
  KEGG Orthology (KO) > Brite Hierarchies > Protein families: genetic information processing > Spliceosome
  Messenger RNA biogenesis > Eukaryotic type > mRNA surveillance and transport factors > Transport factors > EJC complex
  Spliceosome > Complex C > Other components > EJC/TREX

Name of this ortholog: coiled-coil domain-containing protein 174
KEGG ortholog K25178
Symbol: CCDC174

## Genes in model organisms
  Homo sapiens (human): CCDC174
  Mus musculus (house mouse): Ccdc174
  Drosophila melanogaster (fruit fly): CG7183
  Rattus norvegicus (rat): Ccdc174
  Danio rerio (zebrafish): ccdc174

## References
  Volodarsky M et al. CDC174, a novel component of the exon junction complex whose mutation underlies a syndrome of hypotonia and psychomotor developmental delay. Hum Mol Genet 24:6485-91 (2015) doi:10.1093/hmg/ddv357
